ZNF318: pathway-derived functional interactions
Reactome functional interaction network. Organism: Homo sapiens.

ZNF318 inhibits (-) and is acted on by [activation, inhibition, same reaction] AR.